Pathway figure: Rsv-mediated perception and resistance against SMV
Paper: Soybean Resistance to Soybean Mosaic Virus. Kristin Widyasari, et al. Plants (Basel). 2020 Feb;9(2):219. PMC7076706, F2
Candidate Homo sapiens genes, from OCR of the figure and alias matching: HR

Caption: Rsv-mediated perception and resistance against SMV. Rsv1 recognizes the effectors P3 and/or HC-Pro protein; recognition of HC-Pro induces a lethal systemic hypersensitive response (LSHR), and recognition of P3 induces several host factors including HSP90, EDS1, EDR1, WRKY6, and WRKY30, which contribute in extreme resistance (ER) through the salicylic acid (SA) and jasmonic acid pathways. Rsv3 recognizes the CI protein and thereby induces ER where abscisic acid (ABA), and antiviral RNA silencing pathway and autophagy are triggered following infection. Rsv4 recognizes P3, which encodes dsRNAase, and targets the viral dsRNA in the replication complex leading to its degradation. The effector for Rsv5 is unknown, but the recognition results in ER in response to SMV-G1.
